enviPath rule bt0257: Cyclic 1,2-epoxide → 1-Hydroxyaromatic

Reaction Patterns
bt0257-3855.2
bt0257-3855.3
bt0257-3855.1
bt0257-3855.4
EC Numbers
